Text mining of the figure suggests these Homo sapiens genes: GLP1R, PRKACG, PRKAR1A, PRKAR2A, PRKAR2B, PRKACA, PRKACB, PRKAR1B, PRKAG2, PRKAA1, PRKAA2, PRKAB1, PRKAB2, PRKAG1, PRKAG3, ADIPOR1

Caption: Schematic diagram showing Lira-induced signaling pathway resulting in osteogenesis.
Paper: The osteogenic effect of liraglutide involves enhanced mitochondrial biogenesis in osteoblasts. Subhashis Pal, et al. Biochem Pharmacol. ;164:34-44. PMC7234838, Fig. 7
Pathway figure: Schematic diagram showing Lira-induced signaling pathway resulting in osteogenesis
